Reaction pattern (SMIRKS) and its reactant and product patterns
[#7;AH2][c:3]1[c:4][c:5][c:6]([c:7][c:8]1)[S:9]([#8-:12])(=[O:10])=[O:11]
[#8]([H])-[c:3]1[c:4][c:5][c:6]([c:7][c:8]1)[S:9]([#8-:12])(=[O:11])=[O:10]

Rule 4-Aminobenzenesulfonate derivative > 4-Hydroxybenzenesulfonate derivative: [#7;AH2][c:3]1[c:4][c:5][c:6]([c:7][c:8]1)[S:9]([#8-:12])(=[O:10])=[O:11]>>[#8]([H])-[c:3]1[c:4][c:5][c:6]([c:7][c:8]1)[S:9]([#8-:12])(=[O:11])=[O:10]